Organism: Anthoceros angustus (Hornwort) (Anthoceros formosae)

Sub-pathway: malonyl-CoA from acetyl-CoA
Step 1 of 1: Acetyl-coenzyme A carboxylase carboxyl transferase subunit beta, chloroplastic, gene accD, UniProt Q31796, EC 2.1.3.15
  N(6)-carboxybiotinyl-L-lysyl-[protein] + acetyl-CoA = N(6)-biotinyl-L-lysyl-[protein] + malonyl-CoA [RHEA:54728]
  Cofactors: Zn(2+)
  Location: Plastid, chloroplast stroma
  Evidence for the pathway: by sequence model

Pathway: malonyl-CoA biosynthesis (lipid metabolism) in Anthoceros angustus (Hornwort) (Anthoceros formosae).
